Galactose metabolism in Lactococcus lactis subsp. cremoris (strain MG1363)

Class: Carbohydrate metabolism

Member: Galactokinase, gene galK (llmg_2235), UniProt Q9S6S2, EC 2.7.1.6
  alpha-D-galactose + ATP = alpha-D-galactose 1-phosphate + ADP + H(+) [RHEA:13553]
  Location: Cytoplasm
  Function: Catalyzes the transfer of the gamma-phosphate of ATP to D-galactose to form alpha-D-galactose-1-phosphate (Gal-1-P).
  Evidence for the pathway: by sequence model
Member: Galactose-1-phosphate uridylyltransferase, gene galT (llmg_2234), UniProt Q9S6S3, EC 2.7.7.12
  alpha-D-galactose 1-phosphate + UDP-alpha-D-glucose = alpha-D-glucose 1-phosphate + UDP-alpha-D-galactose [RHEA:13989]
  Location: Cytoplasm
  Evidence for the pathway: by sequence model
